Text mining of the figure suggests these Homo sapiens genes: HDAC4, HDAC6, HDAC1, HDAC3, TGFB1, TGFB2, TGFB3, TP53, TP63, TP73, NFKB1, RELA, RELB, REL, NFKB2, SMAD1, SMAD4, SMAD5, SMAD6, SMAD7, SMAD9, SMAD2, SMAD3, HDAC9, HDAC2, HDAC8, HDAC5, HDAC7, HDAC10, SIRT1, SIRT2, SIRT3, SIRT4, SIRT5, SIRT6, SIRT7, HDAC11, RARA, RAB40B, RARB, RARG, RXRA, RXRB, RXRG, ZBTB32, AFP

Caption: This figure illustrates the regulatory pathways involved in the suppression of AFP gene expression and the activation of mature liver-specific genes. Various extracellular factors, including glucocorticoids, retinoic acid, inflammatory factors, and TGF-β, interact with specific receptors, triggering intracellular signaling cascades that converge on transcriptional regulators like nuclear factor kappa-light-chain-enhancer of activated B cells (NFκB), p53, and the SMAD complex. These factors, along with epigenetic modifiers such as histone deacetylase (HDAC) and methylation (Me), shift transcriptional activity from AFP genes toward mature liver gene expression, indicating hepatic differentiation and reduced AFP production
Paper: Alpha-fetoprotein: A Multifaceted Player in Cancer Biology. Mete Ucdal, et al. Euroasian J Hepatogastroenterol. 2025;15(1). PMC12288575, F3
Pathway figure: This figure illustrates the regulatory pathways involved in the suppression of AFP gene expression and the activation of mature liver-specific genes
